Caption: A schematic representation of the ABA signalling pathway from the KEGG database.
Paper: NetREx: Network-based Rice Expression Analysis Server for abiotic stress conditions. Sanchari Sircar, et al. Database (Oxford). 2022;2022:baac060. PMC9356536, F2
Pathway figure: NetREx: Network-based Rice Expression Analysis Server for abiotic stress conditions
